A KEGG ortholog group

Pathways:
- Protein export (map03060)

Functional classification:
- KEGG Orthology (KO) > Brite Hierarchies > Protein families: metabolism > Peptidases and inhibitors
- KEGG Orthology (KO) > Brite Hierarchies > Protein families: genetic information processing > Mitochondrial biogenesis
- Peptidases and inhibitors > Serine peptidases > Family S26: signal peptidase I family
- Mitochondrial biogenesis > Mitochondrial protein import machinery > Inner mambrane > Other inner membrane factors

Name of this ortholog: mitochondrial inner membrane protease subunit 2
KEGG ortholog K09648
Symbol: IMP2
EC: 3.4.21.-

Genes in model organisms:
- Homo sapiens (human): IMMP2L
- Mus musculus (house mouse): Immp2l
- Drosophila melanogaster (fruit fly): CG11110
- Caenorhabditis elegans (nematode): immp-2
- Saccharomyces cerevisiae (budding yeast): IMP2
- Arabidopsis thaliana (thale cress): AT3G08980
- Rattus norvegicus (rat): Immp2l
- Danio rerio (zebrafish): immp2l
- Schizosaccharomyces pombe (fission yeast): mmp2
- Oryza sativa japonica (Japanese rice): 4335047, 9271486

References:
- Esser K et al. The mitochondrial IMP peptidase of yeast: functional analysis of domains and identification of Gut2 as a new natural substrate. Mol Genet Genomics 271:616-26 (2004) doi:10.1007/s00438-004-1011-y
- Burri L et al. Mature DIABLO/Smac is produced by the IMP protease complex on the mitochondrial inner membrane. Mol Biol Cell 16:2926-33 (2005) doi:10.1091/mbc.e04-12-1086
